protein POF1B
KEGG ortholog K23917
Symbol: POF1B

Diseases
* Premature ovarian failure (H00627)

Functional classification
* KEGG Orthology (KO) > Brite Hierarchies > Protein families: signaling and cellular processes > Cytoskeleton proteins
* Cytoskeleton proteins > Eukaryotic cytoskeleton proteins > Actin filaments / Microfilaments > Actin-binding proteins > Others

Genes in model organisms
* Homo sapiens (human): POF1B
* Mus musculus (house mouse): Pof1b
* Rattus norvegicus (rat): Pof1b
* Danio rerio (zebrafish): pof1b

References
* Padovano V et al. The POF1B candidate gene for premature ovarian failure regulates epithelial polarity. J Cell Sci 124:3356-68 (2011) doi:10.1242/jcs.088237
